Regulon: CitR regulon
Species: Bacillus subtilis 168
Database: DBTBS 4.1
Description: negative regulation of the citrate synthase I gene (citA)
Regulator gene: transcriptional regulator CitR (LysR family)
Factor type: LysR
Positions: relative to the transcription start

Repressed targets (1):
- citA, citrate synthase I: SigA promoter, Jin S, et al. (1994): DB
